RBM23: innate immunity interactions
Curated in InnateDB. Organism: Homo sapiens.

Phosphorylation of RBM23 by SRPK2 (phosphorylation reaction; SRPK2 as enzyme, RBM23 as enzyme target). protein kinase assay, PMID 23602568
Phosphorylation of RBM23 by SRPK1 (phosphorylation reaction; SRPK1 as enzyme, RBM23 as enzyme target). protein kinase assay, PMID 23602568